LPS lipid A biosynthesis in Staphylococcus aureus (strain MSSA476)

Class: Bacterial outer membrane biogenesis

Member: Bifunctional protein GlmU, gene glmU (SAS0456), UniProt Q6GBY9, EC 2.7.7.23, 2.3.1.157
  alpha-D-glucosamine 1-phosphate + acetyl-CoA = N-acetyl-alpha-D-glucosamine 1-phosphate + CoA + H(+) [RHEA:13725]
  N-acetyl-alpha-D-glucosamine 1-phosphate + UTP + H(+) = UDP-N-acetyl-alpha-D-glucosamine + diphosphate [RHEA:13509]
  Cofactors: Mg(2+)
  Location: Cytoplasm
  Evidence for the pathway: by sequence model
